Organism: Escherichia coli K-12 MG1655
Source: RegulonDB 14.5
Location: 3092937-3093916, forward strand
Promoter sequences: the transcription start is the capital letter

Genes in order:
1. yqgE (b2948): DUF179 domain-containing protein YqgE
2. yqgF (b2949): ATP-dependent, structure-specific DNA endonuclease

Transcription units:
- yqgE, yqgF. Weak evidence.

Operon: yqgEF
